Relations of Homo sapiens CYP11A1 in Comparative Toxicogenomics Database, through Pathway Commons
Pathway Commons computed the links between genes from records about chemicals. Many just mean that two genes share a chemical or a treatment in the cited papers.

CYP11A1 catalyses a step that follows the step catalysed by ABCA1 [PMID 10888668, 11226075, 15983222, 16054388, 16199348, 19900470 and 2 more]; ABCG5 [PMID 10888668, 11226075, 15696852, 16054388, 16199348, 19900470]; ABCG8 [PMID 10888668, 11226075, 15696852, 16054388, 16199348, 19900470]; AGER [PMID 10888668, 11226075, 16054388, 16199348, 19900470, 20372816]; APOA1 [PMID 10888668, 11226075, 15983222, 16054388, 16199348, 19797938 and 3 more]; CAV3 [PMID 10888668, 11226075, 16054388, 16199348, 19221014, 19900470]; CETP [PMID 10888668, 11226075, 16054388, 16199348, 19900470]; CYP7A1 [PMID 10888668, 11226075, 16054388, 16199348, 19900470, 30709899]; DHCR24 [PMID 10888668, 11226075, 16054388, 16199348, 19900470, 23042211]; DHCR7 [PMID 10888668, 11226075, 16054388, 16199348, 16446309, 19900470]; FGF19 [PMID 10888668, 11226075, 16054388, 16199348, 19900470, 30996006]; HMGCR [PMID 10888668, 11226075, 16054388, 16199348, 19900470]; IRS1 [PMID 10591678, 10888668, 11226075, 16054388, 16199348, 19900470]; LDLR [PMID 10888668, 11226075, 12477733, 16054388, 16199348, 16477808 and 1 more]; MIR125A [PMID 10888668, 11226075, 16054388, 16199348, 19900470, 33952798]; MSR1 [PMID 10888668, 11226075, 16054388, 16199348, 19900470, 20372816]; MVK [PMID 10888668, 11226075, 12477733, 16054388, 16199348, 19900470]; NR1H4 [PMID 10888668, 11226075, 16054388, 16199348, 19900470, 30996006]; PLD2 [PMID 10888668, 11226075, 16054388, 16118212, 16199348, 19900470]; PON1 [PMID 10888668, 11226075, 16054388, 16199348, 16229851, 16331452 and 1 more]; PPARG [PMID 10888668, 11226075, 12044893, 16054388, 16199348, 16946405 and 2 more]; SRC [PMID 10888668, 11226075, 16054388, 16199348, 19900470, 30996006]; SREBF2 [PMID 10888668, 11226075, 16054388, 16199348, 16946405, 19900470 and 2 more]; UBE2I [PMID 10888668, 11226075, 16054388, 16199348, 19900470, 33677747]; VDR [PMID 10888668, 11226075, 16054388, 16199348, 19900470, 25498546].
CYP11A1 catalyses a step that precedes the step catalysed by AGT [PMID 11502818, 15819722, 28235592]; AKR1C2 [PMID 11158055, 11502818, 15819722]; AKR1C3 [PMID 11502818, 15819722, 19010312, 20036328, 25463305]; AKR1C4 [PMID 11158055, 11502818, 15819722]; AKR1D1 [PMID 11502818, 15819722, 18624455]; CGA [PMID 11502818, 15819722, 18401014, 19228890, 19603415, 20610540 and 4 more]; CXCL8 [PMID 11502818, 15780010, 15819722]; FSHB [PMID 11502818, 15819722, 15967414, 16837613, 17954979, 19228890 and 3 more]; INHBA [PMID 11502818, 15819722, 20660033]; LHB [PMID 11502818, 15525572, 15819722, 15967414, 16303614, 16522735 and 9 more]; SRD5A1 [PMID 11502818, 15819722, 23183084, 25463305]; TGFB1 [PMID 11502818, 15819722, 18635743].
CYP11A1 changes the state of ABCG5 [PMID 11502818, 15819722, 17055487]; ABCG8 [PMID 11502818, 15819722, 17055487]; AHR [PMID 10478797, 11502818, 15819722]; AR [PMID 11502818, 12676605, 15819722, 17021048, 17804755, 20438827]; BID [PMID 11502818, 15819722, 22615136, 23482746]; CASP3 [PMID 11502818, 15819722, 23482746]; CDK2 [PMID 11502818, 15819722, 18850315]; CDKN1A [PMID 11502818, 15819722, 18850315]; CDKN1B [PMID 11502818, 15819722, 18850315]; CHRNA4 [PMID 11502818, 11517245, 15819722]; CHRNB2 [PMID 11502818, 11517245, 15819722]; CRH [PMID 11502818, 15819722, 20702571]; CRHR1 [PMID 11502818, 15819722, 20702571]; CYP17A1 [PMID 11502818, 14522586, 15819722]; CYP2C9 [PMID 11502818, 15819722, 21768169]; EDN1 [PMID 11502818, 15819722, 21795739]; ESR2 [PMID 11502818, 15819722, 19913605]; FOXO1 [PMID 11502818, 15819722, 21768169]; G6PC1 [PMID 11502818, 15819722, 21768169]; GH1 [PMID 11502818, 15772906, 15819722]; GNRH1 [PMID 10566683, 11502818, 15819722]; HNF4A [PMID 11502818, 15819722, 21768169]; HSD17B10 [PMID 11502818, 15819722, 25526675]; IGF1 [PMID 11502818, 15809018, 15819722]; IGFBP1 [PMID 11502818, 15819722, 20085912, 26604029].
CYP11A1 changes the state of IGFBP2 [PMID 11502818, 15809018, 15819722]; IGFBP3 [PMID 11502818, 15809018, 15819722]; IL11 [PMID 11502818, 15819722, 20074812]; IL12A [PMID 11502818, 15819722, 20130130]; IL12B [PMID 11502818, 15819722, 20130130]; IL6 [PMID 11502818, 15819722, 16134523, 17000234, 22546503]; INHBA [PMID 11502818, 15819722, 17636213]; LEP [PMID 11502818, 15819722, 16048798]; MMP3 [PMID 11502818, 15819722, 16009159]; MMP7 [PMID 11502818, 15819722, 16009159]; NCOA1 [PMID 11502818, 15819722, 21768169]; NR1I2 [PMID 11226075, 11502818, 14613717, 15819722, 16054388, 16054614 and 3 more]; NR1I3 [PMID 11502818, 15819722, 21768169]; NR3C1 [PMID 11502818, 15819722, 16507850, 17509631, 18060946]; ORM1 [PMID 8946472, 11502818, 15819722, 16901474]; ORM2 [PMID 8946472, 11502818, 15819722]; PCK1 [PMID 11502818, 15819722, 21768169]; PGR [PMID 1544902, 4375319, 7414049, 11502818, 14579009, 14667981 and 10 more]; PRL [PMID 11502818, 15819722, 20074812, 26604029, 32004626]; PTK2 [PMID 11502818, 15819722, 21933904, 23482746]; SHBG [PMID 11502818, 15819722, 25349334]; TGFB1 [PMID 11502818, 15819722, 16403803]; VEGFA [PMID 11502818, 15819722, 16888808].
CYP11A1 controls consumption of cholesterol [PMID 3024157, 9578606, 10888668, 11226075, 16054388, 16199348 and 2 more].
CYP11A1 controls production of pregnenolone [PMID 11226075, 16054388, 16232916, 19900470]; progesterone [PMID 11502818, 15819722].
CYP11A1 has its expression controlled by BMP6 [PMID 18936084]; CGA; CGB3 [PMID 23347875, 26049154]; CGB5 [PMID 23347875, 26049154]; CGB8 [PMID 23347875, 26049154]; CRH [PMID 17170093]; FSHB [PMID 18535249]; HDAC1 [PMID 34454011]; NR5A1 [PMID 18461179]; PPARA [PMID 19710929]; SGK1 [PMID 18461179]; SIRT3 [PMID 22585829]; SIRT5 [PMID 22585829]; TGFB1.
CYP11A1 has its state changed by FSHB; SIRT3 [PMID 22585829]; SIRT5 [PMID 22585829]; TGFB1.
CYP11A1 is affected by 1,2,5,6,9,10-hexabromocyclododecane [PMID 23347875]; 1,3-dinitrobenzene [PMID 22841810]; 17beta-estradiol [PMID 12858341, 24223173, 30196065]; 17beta-hydroxy-5alpha-androstan-3-one [PMID 21273442, 29581250]; 2,2',4,4'-Tetrabromodiphenyl ether [PMID 18248924, 31675489]; 2,3,7,8-tetrabromodibenzodioxine [PMID 17447562]; 2,3,7,8-tetrachlorodibenzodioxine [PMID 11026553, 15223135, 16141434, 16254025, 18637154, 19276399 and 4 more]; 2,4,6-tribromophenol [PMID 17447562]; 2,4,6-trichlorophenol [PMID 21296122]; 2,4-dibromophenol [PMID 17447562]; 2,4-dichlorophenol; 2-bromophenol [PMID 17447562]; 3',5'-cyclic AMP [PMID 25576683, 28668616, 29228121]; 3,3',5,5'-tetrabromobisphenol A [PMID 31675489]; 4-bromophenyl 2,4-dibromophenyl ether [PMID 18248924]; 8-Br-cAMP [PMID 20147733, 21726595, 22546480, 24014645, 24328340, 34896276]; 9,9-bis(4-hydroxyphenyl)fluorene [PMID 35764126, 35987080]; Acetyl tributyl citrate [PMID 28235592]; Arsenic [PMID 25304211]; Butylbenzyl phthalate [PMID 37552060]; CGP 52608 [PMID 28238834]; Copper [PMID 34871762]; DDT [PMID 12858341, 27894940]; GW 3965 [PMID 17449538]; Goe 6976 [PMID 17170093].
CYP11A1 is affected by HT-2 toxin [PMID 22982764]; L-ascorbic acid [PMID 17901237]; Mitotane [PMID 6094274, 22546480, 23254310]; Monobutylphthalate [PMID 29089286, 34280466]; Nicotine [PMID 21971485, 22265867, 24709674, 28986172, 30959089, 31846720]; Resveratrol [PMID 22585829]; T-2 toxin [PMID 34581912]; Triptolide [PMID 31557376]; U0126 [PMID 29228121]; all-trans-retinoic acid [PMID 16604517, 16621909, 19744992]; aminoglutethimide [PMID 16935330]; antalarmin [PMID 16014403]; astressin [PMID 16014403]; atrazine [PMID 18461179, 21427058, 22372587, 22378314, 23200735, 28936609]; benzo[a]pyrene [PMID 27901495]; benzo[a]pyrene diol epoxide I [PMID 35940284]; benzofurans [PMID 17447562]; beta-naphthoflavone [PMID 15635147, 32858204]; bifenthrin [PMID 23994515, 24449165, 32408700, 34896276]; bis(2-ethylhexyl) phthalate [PMID 31163220, 37552060]; bisphenol A [PMID 12021184, 15901920, 20144698, 20956811, 21123812, 21273127 and 32 more]; bucladesine [PMID 21693180, 21979172, 35987080]; cadmium dichloride [PMID 12080015, 17719163, 19897027, 24982889]; calcitriol [PMID 21592394]; carbamazepine [PMID 37505509].
CYP11A1 is affected by cetrorelix [PMID 18160741]; cholesterol sulfate [PMID 18490834]; colforsin daropate hydrochloride [PMID 14691014, 16935330, 17080404, 20726872, 22446829, 25765474 and 3 more]; cortisol [PMID 30528684, 34454011]; desogestrel [PMID 18160741]; dibutyl phthalate [PMID 14617579, 15141095, 15987825, 17884934, 21266533, 21745491 and 11 more]; diethyl hydrogen phosphate [PMID 35777568]; diethyl phthalate [PMID 37552060]; diethylstilbestrol [PMID 12858341, 18597071, 22100434, 22615892, 23873838, 28970132 and 1 more]; diisobutyl phthalate [PMID 37552060]; diisononyl phthalate [PMID 37552060]; enniatin [PMID 25625232]; ethanol [PMID 29524503, 34454011]; flame retardant [PMID 17447562, 18248924, 22446829, 23347875]; fluorotelomer alcohol [PMID 20615422]; formaldehyde [PMID 28937961]; fulvestrant [PMID 18511507, 34537452]; hexachlorobenzene [PMID 21296658, 24365113]; hexachlorocyclohexane [PMID 17080404]; hydrogen peroxide [PMID 34581912]; hydroxyflutamide [PMID 29556062]; methoxychlor [PMID 11226075, 12858341, 27663972]; metyrapone [PMID 16935330]; mifepristone [PMID 34454011]; mono(2-ethylhexyl) phthalate [PMID 27181934, 29089286].
CYP11A1 is affected by monobenzyl phthalate [PMID 28381288, 29089286]; monoethyl phthalate [PMID 29089286]; pentachlorobenzene [PMID 24365113]; pentachlorophenol [PMID 21296122]; perflubron [PMID 25871633]; perfluorooctane-1-sulfonic acid [PMID 23074026, 32790152, 37148813]; perfluorooctanoic acid [PMID 21641976, 21712084, 23399300, 28219760, 35104888]; pirinixic acid [PMID 19710929]; poly(ethylene glycol) [PMID 24888373]; prochloraz [PMID 19733639]; prostaglandin E2 [PMID 19001523]; senecionine [PMID 26100227]; sunitinib [PMID 31533062]; testosterone [PMID 18535249, 21273442, 21592394, 21880219, 22009729, 33359661]; testosterone enanthate [PMID 18160741]; torcetrapib [PMID 28235592]; triphenyl phosphate [PMID 22446829, 23603146]; tris(2-butoxyethyl) phosphate [PMID 22446829, 27912163]; tris(2-chloroethyl) phosphate [PMID 22446829, 26049154, 27019041]; valproic acid [PMID 14576182, 15901671, 19566492, 20726872, 23152920, 37505509]; vanadyl sulfate [PMID 16330358].
CYP11A1 is in a complex with CREBBP; ESR1; NCOA1; PPARGC1A; RORA.